UMP biosynthesis via salvage pathway in Methanococcus maripaludis (strain DSM 14266 / JCM 13030 / NBRC 101832 / S2 / LL)

Class: Pyrimidine metabolism

Sub-pathway: UMP from uracil
Step 1 of 1: Uracil phosphoribosyltransferase, gene upp (MMP0680), UniProt Q6LZE9, EC 2.4.2.9
  UMP + diphosphate = 5-phospho-alpha-D-ribose 1-diphosphate + uracil [RHEA:13017]
  Cofactors: Mg(2+)
  Regulation: Allosterically activated by GTP.
  Evidence for the pathway: by sequence model
